Organism: Acinetobacter baumannii (strain AB0057)

Sub-pathway: L-leucine from 3-methyl-2-oxobutanoate
Step 2 of 4: 3-isopropylmalate dehydratase large subunit, gene leuC (AB57_0494), UniProt B7I4E1, EC 4.2.1.33
  (2R,3S)-3-isopropylmalate = (2S)-2-isopropylmalate [RHEA:32287]
  Cofactors: [4Fe-4S] cluster
  Evidence for the pathway: by sequence model
Step 2 of 4: 3-isopropylmalate dehydratase small subunit, gene leuD (AB57_0495), UniProt B7I4E2, EC 4.2.1.33
  (2R,3S)-3-isopropylmalate = (2S)-2-isopropylmalate [RHEA:32287]
  Function: Catalyzes the isomerization between 2-isopropylmalate and 3-isopropylmalate, via the formation of 2-isopropylmaleate.
  Evidence for the pathway: by sequence model

Pathway: L-leucine biosynthesis (amino-acid biosynthesis) in Acinetobacter baumannii (strain AB0057).
